Pathway figure: TGFB signaling in the placenta via miR-574–5p mediated SMAD2/4 regulation
Paper: Variation in placental microRNA expression associates with maternal family history of cardiovascular disease. Jesse M. Tehrani, et al. J Dev Orig Health Dis. ;14(1):132-139. PMC9832176, F2
Possible Homo sapiens genes, matched automatically to the figure's text: SMAD4, SMAD2, SMAD3

Caption: SMAD2 serves as an activator of the TGFβ pathway, and SMAD4 serves as a nuclear translocator. The mRNA transcripts of these genes are both predicted targets of miR-574–5p, and their dysregulation within the placenta may impact various TGFβ-controlled processes in endothelial cells throughout gestation, including: neovascularization, angiogenesis, vascular remodeling, epithelial to mesenchymal transitions, and overall placentation. Adapted from “TGFb Signaling Pathway”, by BioRender.com (2019). Retrieved from https://app.biorender.com/biorender-templates.
